Equation: [thyroglobulin]-L-tyrosine + iodide + H2O2 + H(+) = [thyroglobulin]-3-iodo-L-tyrosine + 2 H2O
Left side:
- [thyroglobulin]-L-tyrosine: GENERIC:12274; reactive part L-tyrosine residue (CHEBI:46858)
- iodide: CHEBI:16382; formula I, charge -1; SMILES [I-]
- H2O2 [hydrogen peroxide]: CHEBI:16240; formula H2O2, charge 0; SMILES OO
- H(+) [hydron]: CHEBI:15378; formula H, charge 1; SMILES [H+]
Right side:
- [thyroglobulin]-3-iodo-L-tyrosine: GENERIC:12275; reactive part 3-iodo-L-tyrosine residue (CHEBI:90870)
- 2 x H2O [water]: CHEBI:15377; formula H2O, charge 0; SMILES O
Reaction SMILES (left to right): *N[C@@H](CC1=CC=C(O)C=C1)C(*)=O.[I-].[H]OO[H].[H+]>>*N[C@@H](CC1=CC=C(O)C(I)=C1)C(*)=O.[H]O[H].[H]O[H]
Status: approved, chemically balanced.

Enzymes curated in Swiss-Prot (5 proteins, 5 organisms):
- Sus scrofa (Pig): TPO (P09933; experimental; PMID:12325367, PMID:2996435, PMID:7142155)
- Canis lupus familiaris (Dog) (Canis familiaris): TPO (Q8HYB7; by similarity)
- Homo sapiens (Human): TPO (P07202; by similarity)
- Mus musculus (Mouse): Tpo (P35419; by similarity)
- Rattus norvegicus (Rat): Tpo (P14650; by similarity)

Literature: PMID:7142155, PMID:8448141, PMID:16098474, PMID:6706930, PMID:7021557, PMID:8651700, PMID:2996435

Enzyme classification: EC 1.11.1.8, iodide peroxidase
Gene Ontology function: GO:0004447 iodide peroxidase activity
Cross-references: MetaCyc RXN-10468
Rhea entry RHEA:48956.
